TNR: pathway-derived functional interactions
Reactome functional interaction network. Organism: Homo sapiens.

TNR is acted on by [expression control] REST.
TNR is functionally linked, without direction, to [same complex, shared input] ACAN, BCAN, NCAN, VCAN.